MNXR186972: reaction in the MetaNetX namespace

Reaction: 5'-deoxyadenosine (MNXM1103313) + Ribonuc-tri-P-reductases-active (MNXM726267) + FMNH(.) (MNXM731823) + L-methionine (MNXM738804) = Reduced-flavodoxins (MNXM1107626) + S-adenosyl-L-methionine (MNXM1363767) + Ribonuc-tri-P-reductases-inactive (MNXM729441)
Not balanced or not checked.

The same reaction in each source database:
- ModelSEED rxn46613: S-Adenosyl-L-methionine + Reduced-flavodoxins + Ribonuc-tri-P-reductases-inactive = L-Methionine + H+ + 5'-Deoxyadenosine + Flavodoxins-Semiquinones + Ribonuc-tri-P-reductases-active
